Organism: Homo sapiens

Components:
IKBKE (Inhibitor of nuclear factor kappa-B kinase subunit epsilon, UniProt Q14164)
AZI2 (5-azacytidine-induced protein 2, UniProt Q9H6S1)
TBK1 (Serine/threonine-protein kinase TBK1, UniProt Q9UHD2)

EC: 2.7.11.1, 2.7.11.10
Rhea reactions: RHEA:19073, RHEA:17989, RHEA:46608
Evidence: biological system reconstruction evidence based on inference from background scientific knowledge used in manual assertion (ECO:0005547)
References: PMID 23395801, PMID 21931631, PMID 17142768

Complex: TBK1-IKKepsilon-NAP1 complex
Complex Portal accession: CPX-6038

Serine/threonine-protein kinase complex activated by MAVS-TRAF3 complex (CPX-6037) upon RNA virus infection. It phosphorylates transcription factors IRF3 (Q14653) and IRF7 (Q92985), causing their translocation to the nucleus and the transcriptional activation of promoters containing IFN-stimulated response elements (ISREs).

Properties: TBK1 binds IKBKE. Adaptor proteins NAP1/AZI2 (Q9H6S1), TANK (Q92844) and SINTBAD/TBKBP1 (A7MCY6) form alternative complexes with TBK1 that are localized to distinct subcellular compartments (CPX-6038, CPX-6089 and CPX-6090). TANK, AZI2 and TBKBP1 all bind to the coiled-coil 2 in TBK1 and compete for TBK1 binding for different cellular responses.

Gene Ontology: serine/threonine protein kinase complex (GO:1902554); protein serine/threonine kinase activity (GO:0004674); defense response to virus (GO:0051607); type I interferon signaling pathway (GO:0060337)